EC 6.1.1.4: leucine-tRNA ligase (BRENDA) (part 2 of 14)
Reaction: ATP + L-leucine + tRNALeu = AMP + diphosphate + L-leucyl-tRNALeu

Reaction and mechanism:
- ATP + L-leucine + tRNALeu = AMP + diphosphate + L-leucyl-tRNALeu (A293 is important for the stability of the enzyme conformation and the editing function and probably is involved in the ATP binding); Escherichia coli [Chen 2001]
- ATP + L-leucine + tRNALeu = AMP + diphosphate + L-leucyl-tRNALeu (ATP and tRNA are bound to the enzyme in almost random order, and diphosphate is dissociated before the rate-limiting step); Neurospora crassa [Airas 1986a]
- ATP + L-leucine + tRNALeu = AMP + diphosphate + L-leucyl-tRNALeu (Asp345 is involved in the editing process, mechanism of hydrolysis); Escherichia coli [Lincecum 2003]
- ATP + L-leucine + tRNALeu = AMP + diphosphate + L-leucyl-tRNALeu (Asp419 is involved in the editing process, mechanism of hydrolysis); Saccharomyces cerevisiae [Lincecum 2003]
- ATP + L-leucine + tRNALeu = AMP + diphosphate + L-leucyl-tRNALeu (active site structure and mechanism, the editing active site binds the two different substrates using a single amino acid discriminatory pocket while preserving he same mode of adenine recognition, Asp347 is involved in the editing process, mechanism of hydrolysis); Thermus thermophilus [Lincecum 2003]
- ATP + L-leucine + tRNALeu = AMP + diphosphate + L-leucyl-tRNALeu (bi uni uni bi ping-pong mechanism with ordered addition of ATP and leucine and random release of AMP and leucyl-tRNALeu); Saccharomyces cerevisiae [Lin 1975]
- ATP + L-leucine + tRNALeu = AMP + diphosphate + L-leucyl-tRNALeu (each amino acid is bound through its carboxyl group to the terminal nucleotide (2'- or 3'-hydroxyl end) of specific polynucleotide chains); Escherichia coli [Berg 1961]
- ATP + L-leucine + tRNALeu = AMP + diphosphate + L-leucyl-tRNALeu (recognition of the tRNALeu requires the discriminator base A73 and the long variable arm of appropriate stem length, especially the Haloferax volcanii-specific loop sequence A47CG47D and U47H at the base of the helix); Haloferax volcanii [Soma 1999]
- ATP + L-leucine + tRNALeu = AMP + diphosphate + L-leucyl-tRNALeu (residue E292 is important for aminoacylation activity); Escherichia coli [Du 2003]

Natural substrates and products:
- LeuRS misactivates several non-cognate amino acids, e.g. Ile and Met as well as the non-standard amino acids norvaline and alpha-amino butyrate. It uses mainly pre-transfer editing to edit alpha-amino butyrate and a tRNA-dependent mechanism to edit norvaline, although both amino acids can be charged to tRNALeu, overview. Separation of the norvaline-editing pathways; Homo sapiens [Chen 2011]
- aminoacyl-tRNA is channeled in vivo by probably direct transfer to elongation factor I; Cricetulus griseus [Nathanson 2000]
- fidelity of translation is dependent on the specificity of the aminoacyl-tRNA synthetases; Escherichia coli [Tang 2002]
- the enzyme has evolved both tRNA-dependent pre- and post-transfer editing capabilities to ensure catalytic specificity; Escherichia coli [Tan 2013]
- ATP + 2-butynylalanine + tRNALeu -> AMP + diphosphate + 2-butynylalanyl-tRNALeu (aminoacylation by mutant T252Y); Escherichia coli [Tang 2002]
- ATP + allylglycine + tRNALeu -> AMP + diphosphate + allylglycyl-tRNALeu (aminoacylation by mutant T252Y); Escherichia coli [Tang 2002]
- ATP + homoallylglycine + tRNALeu -> AMP + diphosphate + homoallylglycyl-tRNALeu (aminoacylation by mutant T252Y); Escherichia coli [Tang 2002]
- ATP + homopropargylglycine + tRNALeu -> AMP + diphosphate + homopropargylglycyl-tRNALeu (aminoacylation by mutant T252Y); Escherichia coli [Tang 2002]
- ATP + L-leucine + tRNAIle -> AMP + diphosphate + L-leucyl-tRNALeu; Homo sapiens [Giordano 2015]
- ATP + L-leucine + tRNALeu -> ? (esterifies L-leucine to the cognate tRNA in the initial step of protein biosynthesis); Cricetulus griseus [Hampel 1988]
- ATP + L-leucine + tRNALeu -> ? (mitochondrial enzyme is involved in protein synthesis and mRNA splicing); Saccharomyces douglasii [Herbert 1988]
- ATP + L-leucine + tRNALeu -> AMP + diphosphate + L-leucyl-tRNALeu; Thermus thermophilus, Aquifex aeolicus, Escherichia coli, Homo sapiens, Haloferax volcanii, Pyrococcus horikoshii, Mus musculus, Saccharomyces cerevisiae, Giardia intestinalis, Trypanosoma brucei, Mycobacterium tuberculosis, Mycobacterium tuberculosis H37Rv, Natrialba magadii, Natrialba magadii ATCC 43099, Mycoplasmopsis synoviae, Mesomycoplasma mobile, Bos taurus, Mesomycoplasma mobile ATCC 43663 / 163K / NCTC 11711, Pyrococcus horikoshii ATCC 700860 / DSM 12428 / JCM 9974 / NBRC 100139 / OT-3 [Yaremchuk 2000, Gouda 2002a, Li 1999, Chen 2000, Chen 2001, Tang 2002, Zhao 2003, Bullard 2000, Gouda 2002b, Xu 2002, Soma 1999, Du 2003, Chen 1999, Yao 2003, Ma 2006, Zhai 2007, Lue 2007, Fukunaga 2007, Vu 2007, Betha 2007, Viezeliene 2006, Nawaz 2007, Zhu 2007, Zhou 2010a, Zhou 2010b]
- ATP + L-leucine + tRNALeu -> AMP + diphosphate + L-leucyl-tRNALeu; further papers [Hagiwara 2010, Ding 2011, Chen 2011, Tan 2013, Duran 2012, Han 2012, Perli 2014a, Hu 2013, Fang 2014, Li 2013, Yoon 2016, Sato 2018, Wang 2014, Yan 2015, Gudzera 2016, Kumar 2015, Dulic 2018, Huang 2014]
- ATP + L-leucine + tRNALeu -> AMP + diphosphate + L-leucyl-tRNALeu (a complex between prolyl-tRNA synthetase, ProRS, and LeuRS in Methanothermobacter thermautotrophicus enhances tRNAPro aminoacylation, overview); Methanothermobacter thermautotrophicus [Praetorius-Ibba 2007]
- ATP + L-leucine + tRNALeu -> AMP + diphosphate + L-leucyl-tRNALeu (human cytosolic leucyl-tRNA synthetase is one component of a macromolecular aminoacyl-tRNA synthetase complex. The C-terminal peptide of hcLeuRS is critical for the interaction with hcArgRS and the interaction in the multi-tRNA synthetase complex); Homo sapiens [Ling 2005]
- ATP + L-leucine + tRNALeu -> AMP + diphosphate + L-leucyl-tRNALeu (possibly the yeast mitochondria have evolved to tolerate lower levels of fidelity in protein synthesis or have developed alternate mechanisms to enhance discrimination of leucine from non-cognate amino acids that can be misactivated by leucyl-tRNA synthetase); Saccharomyces cerevisiae [Karkhanis 2006]
- ATP + L-leucine + tRNALeu -> AMP + diphosphate + L-leucyl-tRNALeu (the reaction catalyzed by the enzyme plays an important role in the transport of aminoacylated tRNAs from the nucleus to the cytoplasm); Cricetulus griseus [Nathanson 2000]
- ATP + L-leucine + tRNALeu -> AMP + diphosphate + L-leucyl-tRNALeu (two functions of the enzyme in splicing and aminoacylation in vivo, overview); Escherichia coli, Saccharomyces cerevisiae [Hsu 2006]
- ATP + L-leucine + tRNALeu <=> AMP + diphosphate + L-leucyl-tRNALeu; Escherichia coli, Saccharomyces cerevisiae, Thermus thermophilus [Lincecum 2003]
- ATP + L-norisoleucine + tRNALeu -> AMP + diphosphate + L-norisoleucyl-tRNALeu (aminoacylation by mutant T252Y); Escherichia coli [Tang 2002]
- ATP + L-norvaline + tRNALeu -> AMP + diphosphate + L-norvalyl-tRNALeu (aminoacylation by mutant T252Y); Escherichia coli [Tang 2002]

Substrates and products:
- Thr247 and Thr248 are two key residues in the Escherichia coli LeuRS editing active site and appear to collaborate in the hydrolytic cleavage mechanism; Escherichia coli [Zhai 2005]
- activity with mitochondrial tRNA mutants associated with some human mitochondrion-related neuromuscular disorders; Homo sapiens [Yao 2003]
- aminoacylation of minihelices is strongly dependent on the presence of the A73 identity nucleotide and greatly stimulated by destabilization of the first base pair. Addition of RNA helices that mimic the anticodon domain stimulates minihelixLeu charging by alphabeta-LeuRS indicating possible domain-domain communication. MinihelixLeu cannot be misaminoacylated, perhaps because of the tRNA-independent pretransfer editing activity of alphabeta-LeuRS; Aquifex aeolicus [Xu 2004b]
- enzyme also performs the ATP-diphosphate exchange reaction; Homo sapiens [Bullard 2000]
- isolated LeuRS CP1 domain requires idiosyncratic adaptations to confer editing activity independent of the full-length enzyme, overview; Escherichia coli [Betha 2007]
- isolated editing domain of leucyl-tRNA synthetase from the deep-rooted bacterium Aquifex aeolicus catalyzes the hydrolytic editing of both mischarged tRNALeu and minihelixLeu; Aquifex aeolicus [Zhao 2005]
- kinetic origin of substrate specificity in post-transfer editing by leucyl-tRNA synthetase, overview. Binding and catalysis is analyzed independently using cognate leucyl- and non-cognate norvalyl-tRNALeu and their non-hydrolyzable analogues. The amino acid part (leucine versus norvaline) of (mis)aminoacyl-tRNAs can contribute approximately 10fold to ground-state discrimination at the editing site, while the rate of deacylation of leucyl- and norvalyl-tRNALeu differs by about 104fold. Critical role for the A76 3'-OH group of the tRNALeu in post-transfer editing. Molecular dynamics simulations reveals that the wild-type enzyme, but not the T252A mutant, enforces leucine to adopt the side-chain conformation that promotes the steric exclusion of a putative catalytic water. Editing can be distiguished from the synthetic site, which relies on ground-state discrimination in amino acid selection; Escherichia coli [Dulic 2018]
- leucine-dependent ATP-diphosphate exchange, leucine + ATP + enzyme/Ile-AMP-enzyme + diphosphate; Triticum aestivum, Ovis aries, Neurospora crassa, Escherichia coli [Carias 1978, Cirakoglu 1985, Kunugi 1986, Bergmann 1961]
- measurement of ATP-PPi exchange activity by wild-type and mutant enzymes; Giardia intestinalis, Pyrococcus horikoshii [Zhou 2010a]
- no substrates: dATP, GTP, dGTP; Saccharomyces cerevisiae [Chirikjian 1973]
- proteolytically derived 34 kDa peptide fragment has lost most of its aminoacylation activity, but retains the ATP-dihosphate exchnage activity, the enzyme also performs the ATP-diphosphate exchange reaction; Escherichia coli [Li 1999]
- residues Y515 and Y520 outside the editing active site of CP1 domain of Giardia lamblia LeuRS are crucial for post-transfer editing by influencing the binding affinity with mischarged tRNALeu; Giardia intestinalis [Zhou 2009a]
- substrate specificty with diverse class II tRNALeu isoacceptors and mutants, overview, no activity with tRNALeuG73 and C73, no activity with tRNALeu, tRNASer and tRNATyr from Escherichia coli and Saccharomyces cerevisiae, differences in the tertiary structure of tRNALeu and tRNASer play a key role for inactivity and therefore elimination of native tRNASer as leucine acceptor; Haloferax volcanii [Soma 1999]
- the LeuRS CP1 domain can also support group I intron RNA splicing in the yeast mitochondria, overview, the RDW peptide, a highly conserved peptide within an RDW-containing motif, is important for enzyme interactions, the RDW peptide is dynamic and forms unique sets of interactions with the aminoacylation and editing complexes, overview; Saccharomyces cerevisiae [Nawaz 2007]
- the enzyme also performs the ATP-diphosphate exchange reaction; Escherichia coli, Aquifex aeolicus [Chen 2000, Xu 2002]
- the enzyme also performs the ATP-diphosphate exchange reaction, the enzyme has an editing function to correct misaminoacylation of tRNALeu by isoleucine and methionine, T252 is involved; Escherichia coli [Tang 2002]
- the enzyme maintains weak pre-transfer editing activities; Mycoplasmopsis synoviae [Li 2013]
- the enzyme maintains weak pretransfer editing activities; Mesomycoplasma mobile [Li 2013]
- the enzymes forms also perform the reversible ATP-diphosphate exchange reaction, which corresponds to the first reaction step; Aquifex aeolicus [Gouda 2002a]
- wild-type, full-length enzyme deacylates the pre-formed Ile-tRNALeu; Pyrococcus horikoshii [Fukunaga 2005]
- 2'-dATP + L-leucine + tRNALeu -> 2'-dAMP + diphosphate + L-leucyl-tRNALeu; Geobacillus stearothermophilus [Dombou 1986]
- 3'-dATP + L-leucine + tRNALeu -> 3'-dAMP + diphosphate + L-leucyl-tRNALeu; Escherichia coli, Escherichia coli MRE 600, Neurospora crassa [Marutzky 1976, Kunugi 1986]
- 8-azaadenosine 5'-triphosphate + L-leucine + tRNALeu -> 8-azaadenosine 5'-monophosphate + diphosphate + L-leucyl-tRNALeu; Escherichia coli [Marutzky 1976]
- 8-bromoadenosine 5'-triphosphate + L-leucine + tRNALeu -> 8-bromoadenosine 5'-monophosphate + diphosphate + L-leucyl-tRNALeu; Escherichia coli, Neurospora crassa [Marutzky 1976, Kunugi 1986]
- 8-methylaminoadenosine 5'-triphosphate + L-leucine + tRNALeu -> 8-methylaminoadenosine 5'-monophosphate + diphosphate + L-leucyl-tRNALeu; Escherichia coli [Marutzky 1976]
- Adenosine 5'-O-(3-thio)triphosphate + L-leucine + tRNALeu -> adenosine 5'-monophosphate + thiodiphosphate + L-leucyl-tRNALeu; Escherichia coli, Escherichia coli MRE 600 [Marutzky 1976]
- Adenylyl beta,gamma-imido diphosphonate + L-leucine + tRNALeu -> Adenylic acid + imido-diphosphate + L-leucyl-tRNALeu; Escherichia coli, Escherichia coli MRE 600 [Marutzky 1976, Bergmann 1961]
- AMP + diphosphate + Ile-tRNALeu -> ATP + L-isoleucine + tRNALeu; Escherichia coli [Tan 2013]
- AMP + diphosphate + L-leucyl-Pyrococcus horikoshii tRNALeu(GAG) <=> ATP + L-leucine + Pyrococcus horikoshii tRNALeu(GAG); Natrialba magadii, Natrialba magadii ATCC 43099 [Fang 2014]
- ATP + L-didehydroleucine + tRNALeu -> AMP + diphosphate + didehydroleucyl-tRNALeu (reaction is catalyzed by mutant T252Y, not by wild-type); Escherichia coli [Tang 2009]
- ATP + L-isoleucine + 2'-deoxaadenosine-tRNALeu -> AMP + ? (2'-deoxyadenosine-tRNA clearly stimulates AMP production in the presence of isoleucine, but not the cognate leucine substrate); Mycoplasmopsis synoviae [Li 2013]
- ATP + L-isoleucine + tRNALeu -> AMP + diphosphate + L-isoleucyl-tRNALeu; Neurospora crassa, Escherichia coli, Homo sapiens, Saccharomyces cerevisiae, Giardia intestinalis, Aquifex aeolicus [Kunugi 1986, Mascarenhas 2008, Yao 2008a, Zhou 2008, Pang 2009, Zhu 2009]
- ATP + L-isoleucine + tRNALeu -> AMP + diphosphate + L-isoleucyl-tRNALeu (activity with mutant enzyme D332A, no activity with wild-type full-length enzyme); Pyrococcus horikoshii [Fukunaga 2005]
- ATP + L-isoleucine + tRNALeu -> AMP + diphosphate + L-isoleucyl-tRNALeu (activity with mutant enzymes T252E and T252D, no activity with wild-type enzyme and with mutant enzyme T252G); Escherichia coli [Xu 2004a]
- ATP + L-isoleucine + tRNALeu -> AMP + diphosphate + L-isoleucyl-tRNALeu (the ratio of turnover number to KM-value for L-leucine is 1600fold higher than the ratio observed for L-isoleucine); Escherichia coli [Lue 2005]
- ATP + L-isoleucine + tRNALeu -> AMP + diphosphate + L-isoleucyl-tRNALeu (the ratio of turnover number to KM-value for L-leucine is 3000fold higher than the ratio observed for L-isoleucine); Homo sapiens [Lue 2005]
- ATP + L-isoleucine + tRNALeu -> AMP + diphosphate + L-isoleucyl-tRNALeu (wild-type and CP1 domain mutant enzyme, the mischarged product can be edited by the wild-type enzyme, but not by a recombinant isolated CP1 domain); Escherichia coli [Chen 2000]
- ATP + L-isoleucine + tRNALeu <=> AMP + diphosphate + L-isoleucyl-tRNALeu (mutant D345A, not the wild-type which performs only the misacetylation with isoleucine, but eliminates the incorrect isoleucyl-AMP); Escherichia coli, Thermus thermophilus [Lincecum 2003]
- ATP + L-isoleucine + tRNALeu <=> AMP + diphosphate + L-isoleucyl-tRNALeu (mutant D419A, not the wild-type, which performs only the misacetylation with isoleucine, but eliminates the incorrect isoleucyl-AMP); Saccharomyces cerevisiae [Lincecum 2003]
- ATP + L-leucine + Natrialba magadii tRNALeu(CAA) -> AMP + diphosphate + L-leucyl-Natrialba magadii tRNALeu(CAA); Natrialba magadii, Natrialba magadii ATCC 43099 [Fang 2014]
- ATP + L-leucine + Natrialba magadii tRNALeu(GAG) -> AMP + diphosphate + L-leucyl-Natrialba magadii tRNALeu(GAG) (highest activity); Natrialba magadii, Natrialba magadii ATCC 43099 [Fang 2014]
- ATP + L-leucine + Pyrococcus horikoshii tRNALeu(GAG) <=> AMP + diphosphate + L-leucyl-Pyrococcus horikoshii tRNALeu(GAG) (100% activity); Natrialba magadii, Natrialba magadii ATCC 43099 [Fang 2014]
- ATP + L-leucine + tRNACAALeu -> AMP + diphosphate + L-leucyl-tRNAUAALeu (Mycoplasma mobile tRNACAALeu (MmtRNACAALeu) and mutat derivatives); Mesomycoplasma mobile, Mesomycoplasma mobile ATCC 43663 / 163K / NCTC 11711 [Yan 2015]
- ATP + L-leucine + tRNACAGLeu -> AMP + diphosphate + L-leucyl-tRNACAGLeu (human cytoplasmic tRNACAGLeu (hctRNACAG)); Homo sapiens [Yan 2015]
- ATP + L-leucine + tRNAGAGLeu -> AMP + diphosphate + L-leucyl-tRNAGAGLeu (Aquifex aeolicus tRNAGAGLeu (AatRNAGAGLeu)); Aquifex aeolicus [Yan 2015]
- ATP + L-leucine + tRNAGAGLeu -> AMP + diphosphate + L-leucyl-tRNAGAGLeu (Escherichia coli tRNAGAGLeu (Ect-RNAGAGLeu)); Escherichia coli [Yan 2015]
- ATP + L-leucine + tRNAGAGLeu -> AMP + diphosphate + L-leucyl-tRNAGAGLeu (Pyrococcus horikoshii tRNAGAGLeu (PhtRNAGAGLeu)); Pyrococcus horikoshii, Pyrococcus horikoshii ATCC 700860 / DSM 12428 / JCM 9974 / NBRC 100139 / OT-3 [Yan 2015]
- ATP + L-leucine + tRNALeu -> AMP + diphosphate + L-leucyl-tRNALeu; Saccharomyces cerevisiae, Triticum aestivum, Cricetulus griseus, Neurospora crassa, Escherichia coli, Mammalia, Bacteria, eukaryota, Drosophila sp. (in: flies), Bacillus subtilis, Nicotiana rustica, Tetrahymena pyriformis, Escherichia coli MRE 600, Euglena gracilis, Phaseolus vulgaris, Ovis aries, Geobacillus stearothermophilus, Saccharomyces douglasii, Aquifex aeolicus, Homo sapiens, Pyrococcus horikoshii, Methanothermobacter thermautotrophicus, Giardia intestinalis, Bos taurus [Wright 1981, Carias 1978, Hampel 1988, Airas 1986a, Williamson 1993, Kerjan 1994, vander Horn 1992, Chirikjian 1973, Nathan 1974, Chiu 1975, Lin 1975, Marutzky 1976, Imbault 1981, Sarantoglou 1981, Colas 1982, Souciet 1982, Mirande 1985, Cirakoglu 1985, Kunugi 1986, Airas 1986b, Dombou 1986, Tzagoloff 1988, Herbert 1988, Bergmann 1961, Zhao 2003]

References:
[Wright 1981] Wright, H.T.; Nurse, K.C.; Goldstein, D.J. Naldixic acid, oxolinic acid, and novobiocin inhibit yeast glycyl- and leucyl-transfer RNA synthetases (1981), Science, 213, 455-456.
[Carias 1978] Carias, J.R.; Mouricout, M.; Quintard, B.; Thomes, J.C.; Julien, R. Leucyl-tRNA and arginyl-tRNA synthetases of wheat germ. Inactivation and ribosome effects (1978), Eur. J. Biochem., 87, 583-590.
[Hampel 1988] Hampel, A.; Tritz, R. Leucine-tRNA ligase complexes (1988), Methods Enzymol., 166, 260-265.
[Airas 1986a] Airas, R.K.; Cramer, F. Pyrophosphate-caused inhibition of the aminoacylation of tRNA by the leucyl-tRNA synthetase from Neurospora crassa (1986), Eur. J. Biochem., 160, 291-296.
[Williamson 1993] Williamson, R.M. Membrane association of leucyl-tRNA synthetase during leucine starvation in Escherichia coli (1993), Biochem. Biophys. Res. Commun., 190, 794-800.
[Kerjan 1994] Kerjan, P.; Cerini, C.; Semeriva, M.; Mirande, M. The multienzyme complex containing nine aminoacyl-tRNA synthetases is ubiquitous from Drosophila to mammals (1994), Biochim. Biophys. Acta, 1199, 293-297.
[vander Horn 1992] vander Horn, P.B.; Zahler, S.A. Cloning and nucleotide sequence of the leucyl-tRNA synthetase gene of Bacillus subtilis (1992), J. Bacteriol., 174, 3928-3935.
[Berg 1961] Berg, P.; Bergmann, F.H.; Ofengand, E.J.; Dieckmann, M. The enzymic synthesis of amino acyl derivatives of ribonucleic acid. The mechanism of leucyl-, valyl-, isoleucyl-, and methionyl ribonucleic acid formation (1961), J. Biol. Chem., 236, 1726-1734.
[Chirikjian 1973] Chirikjian, J.G.; Kanagalingam, K.; Lau, E.; Fresco, J.R. Purification and properties of leucyl-tRNA synthetase from bakers' yeast (1973), J. Biol. Chem., 248, 1074-1079.
[Nathan 1974] Nathan, I.; Richmond, A. Leucyl-transfer ribonucleic acid synthetase in scenescing tobacco leaves (1974), Biochem. J., 140, 169-173.
[Chiu 1975] Chiu, A.O.S.; Suyama, Y. The absence of structural relationship between mitochondrial and cytoplasmic leucyl-tRNA synthetases from Tetrahymena pyriformis (1975), Arch. Biochem. Biophys., 171, 43-54.
[Lin 1975] Lin, C.S.; Irwin, R.; Chirikjian, J.G. Kinetic studies of leucyl transfer RNA synthetase from bakers' yeast. Order of addition of substrates and release of products (1975), J. Biol. Chem., 250, 9299-9303.
[Marutzky 1976] Marutzky, R.; Flossdorf, J.; Kula, M.R. ATP-analogue as substrates for leucyl-TRNA synthetase from Escherichia coli MRE 600 (1976), Nucleic Acids Res., 3, 2067-2077.
[Imbault 1981] Imbault, P.; Colas, B.; Sarantoglou, V.; Boulanger, Y.; Weil, J.H. Chloroplast leucyl-tRNA synthetase from Euglena gracilis. Purification, kinetic analysis, and structural characterization (1981), Biochemistry, 20, 5855-5859.
[Sarantoglou 1981] Sarantoglou, V.; Imbault, P.; Weil, J.H. Purification of Euglena gracilis cytoplasmic leucyl tRNA synthetase (1981), Plant Sci. Lett., 22, 291-297.
[Colas 1982] Colas, B.; Imbault, P.; Sarantoglou, V.; Boulanger, Y.; Weil, J.H. Chloroplastic and cytoplasmic valyl- and leucyl-tRNA synthetases from Euglena gracilis. Comparative study of their structural properties (1982), Biochim. Biophys. Acta, 697, 71-77.
[Souciet 1982] Souciet, G.; Dietrich, A.; Colas, B.; Razafimahatratra, P.; Weil, J.H. Purification and properties of chloroplast leucyl-tRNA synthetase from a higher plant. Phaseolus vulgaris (1982), J. Biol. Chem., 257, 9598-9604.
[Mirande 1985] Mirande, M.; Le Corre, D.; Waller, J.P. A complex from cultured Chinese hamster ovary cells containing nine aminoacyl-tRNA synthetases. Thermolabile leucyl-tRNA synthetase from the tsH1 mutant cell line is an integral component of this complex (1985), Eur. J. Biochem., 147, 281-289.
[Cirakoglu 1985] Cirakoglu, B.; Waller, J.P. Leucyl-tRNA and lysyl-tRNA synthetases, derived from the high-Mr complex of sheep liver, are hydrophobic proteins (1985), Eur. J. Biochem., 151, 101-110.
[Kunugi 1986] Kunugi, S.; Uehara-Kunugi, Y.; v.d.Haar, F.; Schischkoff, J.; Freist, W.; Englisch, U.; Cramer, F. Biochemical comparison of the Neurospora crassa wild type and the temperature-sensitive and leucine-auxotroph mutant leu-5 (1986), Eur. J. Biochem., 158, 43-49.
[Airas 1986b] Airas, R.K.; Schischkoff, J.; Cramer, F. Biochemical comparison of the Neurospora crassa wild-type and the temperature-sensitive leucine-auxotroph mutant leu-5 (1986), Eur. J. Biochem., 158, 51-56.
[Dombou 1986] Dombou, M.; Nakajima, H.; Kitabatake, S.; Tomita, K.; Imahori, K. Kinetics of peptide synthesis by the leucyl-tRNA synthetase from Bacillus stearothermophilus (1986), Agric. Biol. Chem., 50, 2967-2972.
[Tzagoloff 1988] Tzagoloff, A.; Akai, A.; Kurkulos, M.; Repetto, B. Homology of yeast mitochondrial leucyl-tRNA synthetase and isoleucyl- and methionyl-tRNA synthetases of Escherichia coli (1988), J. Biol. Chem., 263, 850-856.
[Herbert 1988] Herbert, C.J.; Labouesse, M.; Dujardin, G.; Slonimski, P.P. The NAM2 proteins from S. cerevisiae and S. douglasii are mitochondrial leucyl-tRNA synthetases, and are involved in mRNA splicing (1988), EMBO J., 7, 473-483.
[Bergmann 1961] Bergmann, F.H.; Berg, P.; Dieckmann, M. The Enzymic synthesis of amino acyl derivatives of ribonucleic acid. II. The preparation of leucyl-, valyl-, isoleucyl-, and methionyl ribonucleic acid synthetases from Escherichia coli (1961), J. Biol. Chem., 236, 1735-1740.
[Yaremchuk 2000] Yaremchuk, A.; Cusack, S.; Gudzera, O.; Grotli, M.; Tukalo, M. Crystallization and preliminary crystallographic analysis of Thermus thermophilus leucyl-tRNA synthetase and its complexes with leucine and a non-hydrolysable leucyl-adenylate analogue (2000), Acta Crystallogr. Sect. D, 56, 667-669.
[Gouda 2002a] Gouda, M.; Yokogawa, T.; Nishikawa, K. The beta-subunit of Aquifex aeolicus leucyltRNA synthetase is responsible for cognate tRNA recognition (2002), Biochem. Biophys. Res. Commun., 297, 950-955.
[Li 1999] Li, T.; Guo, N.; Xia, X.; Wang, E.D.; Wang, Y.L. The peptide bond between E292-A293 of Escherichia coli leucyl-tRNA synthetase is essential for its activity (1999), Biochemistry, 38, 13063-13069.
[Chen 2000] Chen, J.F.; Guo, N.N.; Li, T.; Wang, E.D.; Wang, Y.L. CP1 domain in Escherichia coli leucyl-tRNA synthetase is crucial for its editing function (2000), Biochemistry, 39, 6726-6731.
[Chen 2001] Chen, J.F.; Li, T.; Wang, E.D.; Wang, Y.L. Effect of alanine-293 replacement on the activity, ATP binding, and editing of Escherichia coli leucyl-tRNA synthetase (2001), Biochemistry, 40, 1144-1149.
[Tang 2002] Tang, Y.; Tirrell, D.A. Attenuation of the editing activity of the Escherichia coli leucyl-tRNA synthetase allows incorporation of novel amino acids into proteins in vivo (2002), Biochemistry, 41, 10635-10645.
[Zhao 2003] Zhao, M.W.; Hao, R.; Chen, J.F.; Martin, F.; Eriani, G.; Wang, E.D. Enzymes assembled from Aquifex aeolicus and Escherichia coli leucyl-tRNA synthetases (2003), Biochemistry, 42, 7694-7700.
[Bullard 2000] Bullard, J.M.; Cai, Y.C.; Spremulli, L.L. Expression and characterization of the human mitochondrial leucyl-tRNA synthetase (2000), Biochim. Biophys. Acta, 1490, 245-258.
[Gouda 2002b] Gouda, M.; Yokogawa, T.; Asahara, H.; Nishikawa, K. Leucyl-tRNA synthetase from the extreme thermophile Aquifex aeolicus has a heterodimeric quaternary structure (2002), FEBS Lett., 518, 139-143.
[Nathanson 2000] Nathanson, L.; Deutscher, M.P. Active aminoacyl-tRNA synthetases are present in nuclei as a high molecular weight multienzyme complex (2000), J. Biol. Chem., 275, 31559-31562.
[Xu 2002] Xu, M.G.; Chen, J.F.; Martin, F.; Zhao, M.W.; Eriani, G.; Wang, E.D. Leucyl-tRNA synthetase consisting of two subunits from hyperthermophilic bacteria Aquifex aeolicus (2002), J. Biol. Chem., 277, 41590-41596.
[Soma 1999] Soma, A.; Uchiyama, K.; Sakamoto, T.; Maeda, M.; Himeno, H. Unique recognition style of tRNA(Leu) by Haloferax volcanii leucyl-tRNA synthetase (1999), J. Mol. Biol., 293, 1029-1038.
[Du 2003] Du, X.; Wang, E.D. E292 is important for the aminoacylation activity of Escherichia coli leucyl-tRNA synthetase (2003), J. Protein Chem., 22, 71-76.
[Lincecum 2003] Lincecum, T.L., Jr.; Tukalo, M.; Yaremchuk, A.; Mursinna, R.S.; Williams, A.M.; Sproat, B.S.; Van Den Eynde, W.; Link, A.; Van Calenbergh, S.; Grotli, M.; Martinis, S.A.; Cusack, S. Structural and mechanistic basis of pre- and posttransfer editing by leucyl-tRNA synthetase (2003), Mol. Cell, 11, 951-963.
[Chen 1999] Chen, J.; Li, Y.; Wang, E.; Wang, Y. High-level expression and single-step purification of leucyl-tRNA synthetase from Escherichia coli (1999), Protein Expr. Purif., 15, 115-120.
[Yao 2003] Yao, Y.N.; Wang, L.; Wu, X.F.; Wang, E.D. Human mitochondrial leucyl-tRNA synthetase with high activity produced from Escherichia coli (2003), Protein Expr. Purif., 30, 112-116.
[Xu 2004a] Xu, M.G.; Li, J.; Du, X.; Wang, E.D. Groups on the side chain of T252 in Escherichia coli leucyl-tRNA synthetase are important for discrimination of amino acids and cell viability (2004), Biochem. Biophys. Res. Commun., 318, 11-16.
[Zhai 2005] Zhai, Y.; Martinis, S.A. Two conserved threonines collaborate in the Escherichia coli leucyl-tRNA synthetase amino acid editing mechanism (2005), Biochemistry, 44, 15437-15443.
[Lue 2005] Lue, S.W.; Kelley, S.O. An aminoacyl-tRNA synthetase with a defunct editing site (2005), Biochemistry, 44, 3010-3016.
[Zhao 2005] Zhao, M.W.; Zhu, B.; Hao, R.; Xu, M.G.; Eriani, G.; Wang, E.D. Leucyl-tRNA synthetase from the ancestral bacterium Aquifex aeolicus contains relics of synthetase evolution (2005), EMBO J., 24, 1430-1439.
[Xu 2004b] Xu, M.G.; Zhao, M.W.; Wang, E.D. Leucyl-tRNA synthetase from the hyperthermophilic bacterium Aquifex aeolicus recognizes minihelices (2004), J. Biol. Chem., 279, 32151-32158.
[Ling 2005] Ling, C.; Yao, Y.N.; Zheng, Y.G.; Wei, H.; Wang, L.; Wu, X.F.; Wang, E.D. The C-terminal appended domain of human cytosolic leucyl-tRNA synthetase is indispensable in its interaction with arginyl-tRNA synthetase in the multi-tRNA synthetase complex (2005), J. Biol. Chem., 280, 34755-34763.
[Fukunaga 2005] Fukunaga, R.; Yokoyama, S. Crystal structure of leucyl-tRNA synthetase from the archaeon Pyrococcus horikoshii reveals a novel editing domain orientation (2005), J. Mol. Biol., 346, 57-71.
[Ma 2006] Ma, J.J.; Zhao, M.W.; Wang, E.D. Split leucine-specific domain of leucyl-tRNA synthetase from the hyperthermophilic bacterium Aquifex aeolicus (2006), Biochemistry, 45, 14809-14816.
[Zhai 2007] Zhai, Y.; Nawaz, M.H.; Lee, K.W.; Kirkbride, E.; Briggs, J.M.; Martinis, S.A. Modulation of substrate specificity within the amino acid editing site of leucyl-tRNA synthetase (2007), Biochemistry, 46, 3331-3337.
[Lue 2007] Lue, S.W.; Kelley, S.O. A single residue in leucyl-tRNA synthetase affecting amino acid specificity and tRNA aminoacylation (2007), Biochemistry, 46, 4466-4472.
[Fukunaga 2007] Fukunaga, R.; Yokoyama, S. The C-terminal domain of the archaeal leucyl-tRNA synthetase prevents misediting of isoleucyl-tRNA(Ile) (2007), Biochemistry, 46, 4985-4996.
[Vu 2007] Vu, M.T.; Martinis, S.A. A unique insert of leucyl-tRNA synthetase is required for aminoacylation and not amino acid editing (2007), Biochemistry, 46, 5170-5176.
[Betha 2007] Betha, A.K.; Williams, A.M.; Martinis, S.A. Isolated CP1 domain of Escherichia coli leucyl-tRNA synthetase is dependent on flanking hinge motifs for amino acid editing activity (2007), Biochemistry, 46, 6258-6267.
[Viezeliene 2006] Viezeliene, D.; Rodovicius, H.; Ivanov, L. Effect of aluminum ions on the activities of tRNALeu and leucyl-tRNA synthetase in mouse liver in vivo and in vitro (2006), Biologija (Vilnius), 4, 28-30.
[Hsu 2006] Hsu, J.L.; Rho, S.B.; Vannella, K.M.; Martinis, S.A. Functional divergence of a unique C-terminal domain of leucyl-tRNA synthetase to accommodate its splicing and aminoacylation roles (2006), J. Biol. Chem., 281, 23075-23082.
[Karkhanis 2006] Karkhanis, V.A.; Boniecki, M.T.; Poruri, K.; Martinis, S.A. A viable amino acid editing activity in the leucyl-tRNA synthetase CP1-splicing domain is not required in the yeast mitochondria (2006), J. Biol. Chem., 281, 33217-33225.
[Praetorius-Ibba 2007] Praetorius-Ibba, M.; Hausmann, C.D.; Paras, M.; Rogers, T.E.; Ibba, M. Functional association between three archaeal aminoacyl-tRNA synthetases (2007), J. Biol. Chem., 282, 3680-3687.
[Nawaz 2007] Nawaz, M.H.; Pang, Y.L.; Martinis, S.A. Molecular and functional dissection of a putative RNA-binding region in yeast mitochondrial leucyl-tRNA synthetase (2007), J. Mol. Biol., 367, 384-394.
[Zhu 2007] Zhu, B.; Zhao, M.W.; Eriani, G.; Wang, E.D. A present-day aminoacyl-tRNA synthetase with ancestral editing properties (2007), RNA, 13, 15-21.
[Mascarenhas 2008] Mascarenhas, A.P.; Martinis, S.A. Functional segregation of a predicted hinge site within the beta-strand linkers of Escherichia coli leucyl-tRNA synthetase (2008), Biochemistry, 47, 4808-4816.
[Yao 2008a] Yao, P.; Zhou, X.L.; He, R.; Xue, M.Q.; Zheng, Y.G.; Wang, Y.F.; Wang, E.D. Unique residues crucial for optimal editing in yeast cytoplasmic Leucyl-tRNA synthetase are revealed by using a novel knockout yeast strain (2008), J. Biol. Chem., 283, 22591-22600.
[Zhou 2008] Zhou, X.L.; Zhu, B.; Wang, E.D. The CP2 domain of leucyl-tRNA synthetase is crucial for amino acid activation and post-transfer editing (2008), J. Biol. Chem., 283, 36608-36616.
[Zhou 2009a] Zhou, X.L.; Wang, E.D. Two tyrosine residues outside the editing active site in Giardia lamblia leucyl-tRNA synthetase are essential for the post-transfer editing (2009), Biochem. Biophys. Res. Commun., 386, 510-515.
[Pang 2009] Pang, Y.L.; Martinis, S.A. A paradigm shift for the amino acid editing mechanism of human cytoplasmic leucyl-tRNA synthetase (2009), Biochemistry, 48, 8958-8964.
[Tang 2009] Tang, Y.; Wang, P.; Van Deventer, J.; Link, A.; Tirrell, D. Introduction of an aliphatic ketone into recombinant proteins in a bacterial strain that overexpresses an editing-impaired leucyl-tRNA synthetase (2009), ChemBioChem, 10, 2188-2190.
[Zhu 2009] Zhu, B.; Yao, P.; Tan, M.; Eriani, G.; Wang, E. tRNA-independent pretransfer editing by class I leucyl-tRNA synthetase (2009), J. Biol. Chem., 284, 3418-3424.
[Zhou 2010a] Zhou, X.L.; Wang, M.; Tan, M.; Huang, Q.; Eriani, G.; Wang, E.D. Functional characterization of leucine-specific domain 1 from eukaryal and archaeal leucyl-tRNA synthetases (2010), Biochem. J., 429, 505-513.
[Zhou 2010b] Zhou, X.L.; Tan, M.; Wang, M.; Chen, X.; Wang, E.D. Post-transfer editing by a eukaryotic leucyl-tRNA synthetase resistant to the broad-spectrum drug AN2690 (2010), Biochem. J., 430, 325-333.
[Hagiwara 2010] Hagiwara, Y.; Field, M.J.; Nureki, O.; Tateno, M. Editing mechanism of aminoacyl-tRNA synthetases operates by a hybrid ribozyme/protein catalyst (2010), J. Am. Chem. Soc., 132, 2751-2758.
[Ding 2011] Ding, D.; Meng, Q.; Gao, G.; Zhao, Y.; Wang, Q.; Nare, B.; Jacobs, R.; Rock, F.; Alley, M.R.; Plattner, J.J.; Chen, G.; Li, D.; Zhou, H. Design, synthesis, and structure-activity relationship of Trypanosoma brucei leucyl-tRNA synthetase inhibitors as antitrypanosomal agents (2011), J. Med. Chem., 54, 1276-1287.
[Chen 2011] Chen, X.; Ma, J.J.; Tan, M.; Yao, P.; Hu, Q.H.; Eriani, G.; Wang, E.D. Modular pathways for editing non-cognate amino acids by human cytoplasmic leucyl-tRNA synthetase (2011), Nucleic Acids Res., 39, 235-247.
[Tan 2013] Tan, M.; Zhu, B.; Liu, R.J.; Chen, X.; Zhou, X.L.; Wang, E.D. Interdomain communication modulates the tRNA-dependent pre-transfer editing of leucyl-tRNA synthetase (2013), Biochem. J., 449, 123-131.
[Duran 2012] Duran, R.V.; Hall, M.N. Leucyl-tRNA synthetase: double duty in amino acid sensing (2012), Cell Res., 22, 1207-1209.
[Han 2012] Han, J.M.; Jeong, S.J.; Park, M.C.; Kim, G.; Kwon, N.H.; Kim, H.K.; Ha, S.H.; Ryu, S.H.; Kim, S. Leucyl-tRNA synthetase is an intracellular leucine sensor for the mTORC1-signaling pathway (2012), Cell, 149, 410-424.
[Perli 2014a] Perli, E.; Giordano, C.; Pisano, A.; Montanari, A.; Campese, A.F.; Reyes, A.; Ghezzi, D.; Nasca, A.; Tuppen, H.A.; Orlandi, M.; Di Micco, P.; Poser, E.; Taylor, R.W.; Colotti, G.; Francisci, S.; Morea, V.; Frontali, L.; Zeviani, M.; dAmati, G. The isolated carboxy-terminal domain of human mitochondrial leucyl-tRNA synthetase rescues the pathological phenotype of mitochondrial tRNA mutations in human cells (2014), EMBO Mol. Med., 6, 169-182.
[Hu 2013] Hu, Q.H.; Huang, Q.; Wang, E.D. Crucial role of the C-terminal domain of Mycobacterium tuberculosis leucyl-tRNA synthetase in aminoacylation and editing (2013), Nucleic Acids Res., 41, 1859-1872.
[Fang 2014] Fang, Z.P.; Wang, M.; Ruan, Z.R.; Tan, M.; Liu, R.J.; Zhou, M.; Zhou, X.L.; Wang, E.D. Coexistence of bacterial leucyl-tRNA synthetases with archaeal tRNA binding domains that distinguish tRNALeu in the archaeal mode (2014), Nucleic Acids Res., 42, 5109-5124.
[Li 2013] Li, L.; Palencia, A.; Lukk, T.; Li, Z.; Luthey-Schulten, Z.A.; Cusack, S.; Martinis, S.A.; Boniecki, M.T. Leucyl-tRNA synthetase editing domain functions as a molecular rheostat to control codon ambiguity in Mycoplasma pathogens (2013), Proc. Natl. Acad. Sci. USA, 110, 3817-3822.
[Yoon 2016] Yoon, M.S.; Son, K.; Arauz, E.; Han, J.M.; Kim, S.; Chen, J. Leucyl-tRNA synthetase activates Vps34 in amino acid-sensing mTORC1 signaling (2016), Cell Rep., 16, 1510-1517 .
[Sato 2018] Sato, Y.; Sato, Y.; Suzuki, R.; Obeng, K.; Yoshizawa, F. Leucyl-tRNA synthetase is required for the myogenic differentiation of C2C12 myoblasts, but not for hypertrophy or metabolic alteration of myotubes (2018), Exp. Cell Res., 364, 184-190 .
[Giordano 2015] Giordano, C.; Morea, V.; Perli, E.; dAmati, G. The phenotypic expression of mitochondrial tRNA-mutations can be modulated by either mitochondrial leucyl-tRNA synthetase or the C-terminal domain thereof (2015), Front. Genet., 6, 113 .
[Wang 2014] Wang, L.; Lin, Y.; Bian, Y.; Liu, L.; Shao, L.; Lin, L.; Qu, B.; Zhao, F.; Gao, X.; Li, Q. Leucyl-tRNA synthetase regulates lactation and cell proliferation via mTOR signaling in dairy cow mammary epithelial cells (2014), Int. J. Mol. Sci., 15, 5952-5969 .
[Yan 2015] Yan, W.; Ye, Q.; Tan, M.; Chen, X.; Eriani, G.; Wang, E.D. Modulation of aminoacylation and editing properties of leucyl-tRNA synthetase by a conserved structural module (2015), J. Biol. Chem., 290, 12256-12267 .
[Gudzera 2016] Gudzera, O.I.; Golub, A.G.; Bdzhola, V.G.; Volynets, G.P.; Kovalenko, O.P.; Boyarshin, K.S.; Yaremchuk, A.D.; Protopopov, M.V.; Yarmoluk, S.M.; Tukalo, M.A. Identification of Mycobacterium tuberculosis leucyl-tRNA synthetase (LeuRS) inhibitors among the derivatives of 5-phenylamino-2H-[1,2,4]triazin-3-one (2016), J. Enzyme Inhib. Med. Chem., 31, 201-207 .
[Kumar 2015] Kumar, M.; Kumar, S.A.; Dimkovikj, A.; Baykal, L.N.; Banton, M.J.; Outlaw, M.M.; Polivka, K.E.; Hellmann-Whitaker, R.A. Zinc is the molecular switch that controls the catalytic cycle of bacterial leucyl-tRNA synthetase (2015), J. Inorg. Biochem., 142, 59-67 .
[Dulic 2018] Dulic, M.; Cvetesic, N.; Zivkovic, I.; Palencia, A.; Cusack, S.; Bertosa, B.; Gruic-Sovulj, I. Kinetic origin of substrate specificity in post-transfer editing by leucyl-tRNA synthetase (2018), J. Mol. Biol., 430, 1-16 .
[Huang 2014] Huang, Q.; Zhou, X.L.; Hu, Q.H.; Lei, H.Y.; Fang, Z.P.; Yao, P.; Wang, E.D. A bridge between the aminoacylation and editing domains of leucyl-tRNA synthetase is crucial for its synthetic activity (2014), RNA, 20, 1440-1450 .